EC 3.2.1.93: alpha,alpha-phosphotrehalase

Other names: trehalose-6-phosphate hydrolase
Class: Hydrolases (EC 3.-.-.-) > Glycosylases (EC 3.2.-.-) > Glycosidases, i.e. enzymes hydrolyzing O- and S-glycosyl compounds (EC 3.2.1.-)
Reaction catalysed:
- alpha,alpha-trehalose 6-phosphate + H2O = D-glucose 6-phosphate + D-glucose
Rhea reactions: alpha,alpha-trehalose 6-phosphate + H2O = D-glucose 6-phosphate + D-glucose (RHEA:23008)

Swiss-Prot proteins (2 in 2 organisms):
- Bacillus subtilis (strain 168): treA (P39795)
- Escherichia coli (strain K12): treC (P28904)
